Type: protein
Organism: Homo sapiens

Curated causal relations that act on it:
1. PRKCA (Protein kinase C alpha type) down-regulates the activity of [this protein] by phosphorylation.
  Evidence (PMID 28028151; Homo sapiens): In response to chemokine stimulation, PKCα phosphorylates [this protein] at its three serine sites, promoting [this protein] separation from LRCH1 and translocation to the leading edge to guide T cell migration. Taken our data together, we suggest that PKCα phosphorylates [this protein] at the Ser2077/2082/2087 sites to promote T cell migration.

Regulated entity: DOCK8
Identifier: Q8NF50
Protein name: Dedicator of cytokinesis protein 8